Regulator: ESR1
Type: protein
Organism: Homo sapiens
Identifier: P03372
Protein name: Estrogen receptor

Targets:
- ESR1 up-regulates the activity of AP1 (complex) by binding. PMID 18247370
- ESR1 up-regulates ESR2 by binding. PMID 10022879
- ESR1 up-regulates PI3K (complex) by binding. PMID 16169518
- ESR1 up-regulates PIK3R1 by binding. PMID 16169518
- ESR1 up-regulates PIK3R2 by binding. PMID 16169518
- ESR1 increases the expression of CCND1 by transcriptional regulation. PMID 15808510
- ESR1 increases the expression of CDKN1A by transcriptional regulation (indirect). PMID 11517191
- ESR1 increases the expression of CRH by transcriptional regulation. PMID 8408641
- ESR1 increases the expression of F12 by transcriptional regulation (indirect). PMID 9794469
- ESR1 increases the expression of GREB1 by transcriptional regulation (indirect). PMID 17666587
- ESR1 increases the expression of KDM4B by transcriptional regulation (indirect). PMID 20682797
- ESR1 increases the expression of NCOA2 by transcriptional regulation (indirect). PMID 11477071
- ESR1 increases the expression of OXT by transcriptional regulation (indirect). PMID 6153132
- ESR1 increases the expression of PSEN2 by transcriptional regulation (indirect). PMID 14764652
- ESR1 increases the expression of SCN8A by transcriptional regulation (indirect). PMID 22169964
- ESR1 increases the expression of TFF1 by transcriptional regulation (indirect). PMID 11517191
- ESR1 increases the expression of TGFA by transcriptional regulation (indirect). PMID 11517191
- ESR1 increases the expression of UGT1A4 by transcriptional regulation (indirect). PMID 19546240
- ESR1 represses the expression of AR by transcriptional regulation (indirect). PMID 11000528
- ESR1 represses the expression of CYP19A1 by transcriptional regulation. PMID 11973645
- ESR1 represses the expression of NR0B2 by transcriptional regulation (indirect). PMID 10648597
- ESR1 represses the expression of PGR by transcriptional regulation (indirect). PMID 11000528
- ESR1 represses the expression of PPARG by transcriptional regulation. PMID 16144913
- ESR1 represses the expression of SCN10A by transcriptional regulation (indirect). PMID 22169964
- ESR1 represses the expression of SCN11A by transcriptional regulation (indirect). PMID 22169964
- ESR1 represses the expression of SCN1A by transcriptional regulation (indirect). PMID 22169964
- ESR1 represses the expression of SCN5A by transcriptional regulation (indirect). PMID 24493753
- ESR1 represses the expression of SCN9A by transcriptional regulation (indirect). PMID 22169964
- ESR1 represses the expression of SNAI2 by transcriptional regulation (indirect). PMID 18588516
- ESR1 acts, with unknown effect, on MYC by transcriptional regulation (indirect). PMID 11517191